IL21R
Organism: Homo sapiens

Complexes listed under this subunit:
1. IL21R x3 [PDB; PDB:4nzd]
2. IL21 x8, IL21R x8 [PDB; PDB:3tgx]